Olfr639 (MGI:MGI:3030473)
GO-CAM causal activity model. Organism: Mus musculus.

Annotated activities:
- Or51k1 acts causally upstream of or within G protein-coupled receptor signaling pathway [PMID 14611657]
- Or51k1 acts causally upstream of or within sensory perception of smell [PMID 14611657]
- Or51k1 has olfactory receptor activity [PMID 14611657]
Other statements:
- Or51k1 (located in membrane) [PMID 14611657]